A KEGG ortholog group

## Pathways
- Proteoglycans in cancer (map05205)
- MicroRNAs in cancer (map05206)

The ortholog described above: programmed cell death protein 4
KEGG ortholog K16865
Symbol: PDCD4

## Genes in model organisms
- Homo sapiens (human): PDCD4
- Mus musculus (house mouse): Pdcd4
- Drosophila melanogaster (fruit fly): Pdcd4
- Rattus norvegicus (rat): Pdcd4
- Danio rerio (zebrafish): pdcd4b, pdcd4a

## References
- Lankat-Buttgereit B and Goke R. Programmed cell death protein 4 (pdcd4): a novel target for antineoplastic therapy? Biol Cell 95:515-9 (2003) doi:10.1016/j.biolcel.2003.09.003
- Palamarchuk A et al. Akt phosphorylates and regulates Pdcd4 tumor suppressor protein. Cancer Res 65:11282-6 (2005) doi:10.1158/0008-5472.CAN-05-3469
- Yang HS et al. The transformation suppressor Pdcd4 is a novel eukaryotic translation initiation factor 4A binding protein that inhibits translation. Mol Cell Biol 23:26-37 (2003) doi:10.1128/MCB.23.1.26-37.2003
